A KEGG ortholog group

Pathways
  Type I polyketide structures (map01052)

Functional classification
  KEGG Orthology (KO) > Brite Hierarchies > Protein families: metabolism > Polyketide biosynthesis proteins
  Polyketide biosynthesis proteins > Polyketide synthase (PKS) > Modular type I PKS > cis-AT PKS > Stigmatellin PKS

The ortholog described above: stigmatellin polyketide synthase StiC
KEGG ortholog K16407
Symbol: stiC

References
  Gaitatzis N et al. The biosynthesis of the aromatic myxobacterial electron transport inhibitor stigmatellin is directed by a novel type of modular polyketide synthase. J Biol Chem 277:13082-90 (2002) PMID:11809757
